Pyrroloquinoline quinone biosynthesis in Cereibacter sphaeroides (strain ATCC 17023 / DSM 158 / JCM 6121 / CCUG 31486 / LMG 2827 / NBRC 12203 / NCIMB 8253 / ATH 2.4.1.) (Rhodobacter sphaeroides)

Class: Cofactor biosynthesis

Member: Pyrroloquinoline-quinone synthase, gene pqqC (RHOS4_24010), UniProt Q3IZR5, EC 1.3.3.11
  6-(2-amino-2-carboxyethyl)-7,8-dioxo-1,2,3,4,7,8-hexahydroquinoline-2,4-dicarboxylate + 3 O2 = pyrroloquinoline quinone + 2 H2O2 + 2 H2O + H(+) [RHEA:10692]
  Evidence for the pathway: by sequence model
